PdxR2 regulon
Klebsiella pneumoniae subsp. pneumoniae MGH 78578, RegPrecise 3

Biological process: Pyridoxine/pyridoxal homeostasis
Effector: Pyridoxal-5-phosphate
Regulator family: GntR/MocR
Regulator locus tag: KPN_02767
Regulog: PdxR2 - Enterobacteriales
Regulator type: Transcription factor
Size: 3 genes in 2 operons
Method: comparative genomics reconstruction; positions are relative to the first gene's start codon

Regulated operons:
- pdxR2. Sites: TTCGTCCTATGCTAAA at -39 (score 5.1); TTTGTCATAGGTCAAT at -17 (score 5.6). Genes: pdxR2 (KPN_02767): Predicted transcriptional regulator of pyridoxine metabolism, GntR/MocR family.
- pdxK-pdxZ. Sites: ATTGACCTATGACAAA at -81 (score 5.6); TTTAGCATAGGACGAA at -59 (score 5.1). Genes: pdxK (KPN_02766): Pyridoxal kinase (EC 2.7.1.35); pdxZ (KPN_02765): Short hypothetical protein in pyridoxine metabolism.
